Organism: Homo sapiens
Source: CollecTRI
Content: signed transcription factor to target gene interactions collected from curated and text-mined resources

Repressed targets (1):
- SLC8A1 (solute carrier family 8 member A1): ExTRI, NTNU curated; PMID 23069678

Targets with no sign in the literature, counted as activated by default (15):
- APC (APC regulator of Wnt signaling pathway): ExTRI; PMID 24240237
- CBX5 (chromobox 5): ExTRI; PMID 20080105
- CDKN2B (cyclin dependent kinase inhibitor 2B): ExTRI; PMID 18625718
- CKM (creatine kinase, M-type): ExTRI; PMID 8393137
- CTNNA1 (catenin alpha 1): ExTRI; PMID 24240237
- GFI1B (growth factor independent 1B transcriptional repressor): ExTRI; PMID 19522008
- HLA-E (major histocompatibility complex, class I, E): ExTRI; PMID 1423646
- HSPA4 (heat shock protein family A (Hsp70) member 4): ExTRI, NTNU curated; PMID 18657505
- KDM1A (lysine demethylase 1A): ExTRI; PMID 19497860, 21221247
- MYC (MYC proto-oncogene, bHLH transcription factor): ExTRI, NTNU curated; PMID 19522008
- NACC1 (nucleus accumbens associated 1): ExTRI; PMID 17254023
- SCN1A (sodium voltage-gated channel alpha subunit 1): ExTRI; PMID 17254023
- SUB1 (SUB1 regulator of transcription): ExTRI; PMID 20080105
- SUMO1 (small ubiquitin like modifier 1): ExTRI; PMID 18854179
- TNF (tumor necrosis factor): ExTRI; PMID 8725122

Transcription factor: RCOR2 (REST corepressor 2)
